Pathway figure: Non-Coding RNAs Inducing Drug Resistance in Ovarian Cancer: A New Perspective for Understanding Drug Resistance
Paper: The Non-Coding RNAs Inducing Drug Resistance in Ovarian Cancer: A New Perspective for Understanding Drug Resistance. Gaofeng Li, et al. Front Oncol. 2021;11:742149. PMC8514763, F3
Possible Homo sapiens genes, matched automatically to the figure's text: MIR630, TNF, BAK1, STAT3, MIR205, PTEN, JAK2, TRPM3, CTNNB1, PDK1, SFRP1, NLK, MST1, LATS1, LATS2, CIC, ETV4

Caption: MiRNAs mediate chemotherapeutic resistance by multiple signaling pathways. Multiple miRNAs lead to drug resistance by inducing drug efflux, apoptosis inhibition, and abnormal glycolysis. MiR-106a, miR-630, and miR-125b inhibit apoptosis to induce drug resistance. MiR-93, miR-223, miR-214, miR-205, and miR-216a regulate the PI3K/AKT signaling pathway to inhibit apoptosis, which induces drug resistance. The IL-6/STAT3/miR-204 feedback loop inhibits apoptosis to promote drug resistance. MiR-1180 and miR-197 act via the Wnt signaling pathway to promote drug resistance. MiR-149-5p regulates the expression of MST1/2 and SAV1 to facilitate drug resistance. MiR-1307 upregulates the expression of ABCB1 to promote drug resistance.
